a lactoside III(4)-a-Fuc-Lc4Cer (cpd41715) in ModelSEED biochemistry

formula C36H60N2O27R2, charge 0; SMILES *C(=O)N[C@@H](CO[C@@H]1O[C@H](CO)[C@@H](O[C@@H]2O[C@H](CO)[C@H](O)[C@H](O[C@@H]3O[C@H](CO)[C@@H](O[C@@H]4O[C@@H](C)[C@@H](O)[C@@H](O)[C@@H]4O)[C@H](O[C@@H]4O[C@H](CO)[C@H](O)[C@H](O)[C@H]4O)[C@H]3NC(C)=O)[C@H]2O)[C@H](O)[C@H]1O)[C@@H](*)O

Synonyms: beta-D-Gal-(1->3)-[alpha-L-Fuc-(1->4)]-beta-D-GlcNAc-(1->3)-beta-D-Gal-(1->4)-beta-D-Glc-(1<->1')-Cer

ChEBI 90811

Formed in:
- GDP-beta-L-fucose + Lc4Cer <=> GDP + H+ + a lactoside III(4)-a-Fuc-Lc4Cer (rxn52697)
Consumed in:
- GDP-beta-L-fucose + a lactoside III(4)-a-Fuc-Lc4Cer <=> GDP + H+ + a lactoside IV(2),III(4)-a-[Fuc]2-Lc4Cer (rxn55292)